Caption: Mechanistic pathway of BGNPs induced selective and potent cytotoxicity in Hep-G2 hepatic cancer cells
Paper: Bioactive glass nanoparticles induce pronounced cytotoxicity in human hepatocellular carcinoma Hep-G2 cells through ROS-mediated genomic instability and mitochondrial apoptosis. Hanan R. H. Mohamed, et al. Naunyn Schmiedebergs Arch Pharmacol. 2025 Nov 12;399(4). PMC13046573, F10
Pathway figure: Bioactive glass nanoparticles induce pronounced cytotoxicity in human hepatocellular carcinoma Hep-G2 cells through ROS-mediated genomic instability and mitochondrial apoptosis
